MetaCyc pathway: superpathway of purine nucleotides de novo biosynthesis I

24 reactions in ModelSEED biochemistry, ordered through shared intermediates.

1. rxn00097 | ATP:AMP phosphotransferase | ATP + AMP <=> 2 ADP | EC 2.7.4.3; dG'0 -0.4 +/- 0.3 kcal/mol (openTECR)
2. rxn00237 | ATP:GDP phosphotransferase | ATP + GDP <=> ADP + GTP | EC 2.7.4.6; dG'0 -0.0 +/- 0.0 kcal/mol (openTECR)
3. rxn00838 | IMP:L-aspartate ligase (GDP-forming) | GTP + L-Aspartate + IMP <=> Phosphate + GDP + 2 H+ + Adenylosuccinate | EC 6.3.4.4; dG'0 -0.7 +/- 0.0 kcal/mol (openTECR)
4. rxn00800 | N6-(1,2-dicarboxyethyl)AMP AMP-lyase (fumarate-forming) | Adenylosuccinate <=> AMP + Fumarate | EC 4.3.2.2; dG'0 3.0 +/- 0.2 kcal/mol (openTECR)
5. rxn03136 | 1-(5'-Phosphoribosyl)-5-amino-4-(N-succinocarboxamide)-imidazole AMP-lyase | SAICAR <=> Fumarate + AICAR | EC 4.3.2.2; dG'0 3.7 +/- 0.0 kcal/mol (openTECR)
6. rxn03137 | 10-Formyltetrahydrofolate:5'-phosphoribosyl-5-amino-4-imidazolecarboxamide formyltransferase | 10-Formyltetrahydrofolate + AICAR <=> Tetrahydrofolate + FAICAR | EC 2.1.2.3; dG'0 2.2 +/- 0.0 kcal/mol (openTECR)
7. rxn03004 | 10-Formyltetrahydrofolate:5'-phosphoribosylglycinamide formyltransferase | 10-Formyltetrahydrofolate + GAR <=> H+ + Tetrahydrofolate + N-Formyl-GAR | EC 2.1.2.2
8. rxn03084 | 5'-Phosphoribosylformylglycinamide:L-glutamine amido-ligase (ADP-forming) | H2O + ATP + L-Glutamine + N-Formyl-GAR => ADP + Phosphate + L-Glutamate + H+ + 5'-Phosphoribosylformylglycinamidine | EC 6.3.5.3
9. rxn00790 | 5-phosphoribosylamine:diphosphate phospho-alpha-D-ribosyltransferase (glutamate-amidating) | H2O + L-Glutamine + PRPP => PPi + L-Glutamate + 5-Phosphoribosylamine | EC 2.4.2.14; dG'0 -15.5 +/- 0.7 kcal/mol (eQuilibrator)
10. rxn02895 | 5-Phospho-D-ribosylamine:glycine ligase (ADP-forming) | ATP + Glycine + 5-Phosphoribosylamine <=> ADP + Phosphate + H+ + GAR | EC 6.3.4.13; dG'0 -3.8 +/- 0.6 kcal/mol (eQuilibrator)
11. rxn43869 | unnamed reaction | GAR + FORMYL-THF-GLU-N <=> H+ + N-Formyl-GAR + THF-GLU-N | EC 2.1.2.2
12. rxn00832 | IMP 1,2-hydrolase (decyclizing) | H2O + IMP => FAICAR | EC 2.1.2.3, 3.5.4.10
13. rxn00834 | IMP:NAD+ oxidoreductase | H2O + NAD + IMP <=> NADH + H+ + XMP | EC 1.1.1.205
14. rxn00917 | Xanthosine-5'-phosphate:L-glutamine amido-ligase (AMP-forming) | H2O + ATP + L-Glutamine + XMP => PPi + AMP + L-Glutamate + 2 H+ + GMP | EC 6.3.5.2
15. rxn00239 | ATP:GMP phosphotransferase | ATP + GMP <=> ADP + GDP | EC 2.7.4.8; dG'0 -0.6 +/- 0.7 kcal/mol (openTECR)
16. rxn01353 | ATP:dGDP phosphotransferase | ATP + dGDP <=> ADP + dGTP | EC 2.7.4.6; dG'0 -0.3 +/- 1.5 kcal/mol (dGPredictor)
17. rxn02938 | 1-(5-phospho-D-ribosyl)-5-amino-4-imidazolecarboxylate carboxy-lyase | H+ + 5'-Phosphoribosyl-4-carboxy-5-aminoimidazole <=> CO2 + AIR | EC 4.1.1.21
18. rxn02937 | 2-(Formamido)-N1-(5-phosphoribosyl)acetamidine cyclo-ligase (ADP-forming) | ADP + Phosphate + H+ + AIR => ATP + 5'-Phosphoribosylformylglycinamidine | EC 6.3.3.1
19. rxn03147 | 1-(5-Phosphoribosyl)-5-amino-4-carboxyimidazole:L-aspartate ligase (ADP-forming) | ATP + L-Aspartate + 5'-Phosphoribosyl-4-carboxy-5-aminoimidazole => ADP + Phosphate + 2 H+ + SAICAR | EC 6.3.2.6
20. rxn19771 | GDPREDUCT-RXN.c | H2O + dGDP + Ox-Thioredoxin <=> GDP + Red-Thioredoxin | EC 1.17.4.1
21. rxn45359 | unnamed reaction | ADP => ATP + dADP
22. rxn00839 | ATP:dADP phosphotransferase | ATP + dADP <=> ADP + dATP | EC 2.7.4.6; dG'0 1.5 +/- 0.5 kcal/mol (eQuilibrator)
23. rxn19077 | ADPREDUCT-RXN.c | H2O + dADP + Ox-Thioredoxin <=> ADP + Red-Thioredoxin | EC 1.17.4.1
24. rxn44635 | 5-aminoimidazole-4-carboxamide ribonucleotide transformylase | AICAR + FORMYL-THF-GLU-N <=> FAICAR + THF-GLU-N | EC 2.1.2.3

Classes: Purine Nucleotide De Novo Biosynthesis; Purine Nucleotide Biosynthesis; Nucleoside and Nucleotide Biosynthesis

Contains: 5-aminoimidazole ribonucleotide biosynthesis I; adenosine deoxyribonucleotides de novo biosynthesis; adenosine ribonucleotides de novo biosynthesis; guanosine deoxyribonucleotides de novo biosynthesis I; guanosine ribonucleotides de novo biosynthesis; inosine-5'-phosphate biosynthesis II; superpathway of adenosine nucleotides de novo biosynthesis I; superpathway of guanosine nucleotides de novo biosynthesis I